MNXR180786: phospholipid: diacylglycerol acyltransferase (18:1(9Z))

Reaction: 1,2-Diacyl-sn-glycerol (1-hexadecanoyl,2-(11Z)-octadecenoyl, 16:0/18:1(11Z)) + 1-Hexadecanoyl-2-(9Z-octadecenoyl)-sn-glycero-3-phosphate = Triacylglycerol (16:0/18:1(11Z)/18:1(9Z)) + 1-hexadecanoyl-sn-glycerol 3-phosphate
Not balanced or not checked.

The same reaction in each source database:
- ModelSEED rxn35026 (phospholipid: diacylglycerol acyltransferase (18:1(9Z)); R_PLDAGAT16018111Z1819Z1): 1-Hexadecanoyl-2-(9Z-octadecenoyl)-sn-glycero-3-phosphate + 1,2-Diacyl-sn-glycerol (1-hexadecanoyl,2-(11Z)-octadecenoyl, 16:0/18:1(11Z)) = 1-hexadecanoyl-sn-glycerol 3-phosphate + Triacylglycerol (16:0/18:1(11Z)/18:1(9Z))
